Reaction: NADH (MNXM10) + L-anticapsin (MNXM145814) + H(+) (MNXM1) = L-dihydroanticapsin (MNXM146287) + NAD(+) (MNXM8)
Mass and charge balanced.
Compounds:
- NADH (MNXM10; chebi:57945), C21H27N7O14P2, charge -2, SMILES NC(=O)C1=CN([C@@H]2O[C@H](COP(=O)([O-])OP(=O)([O-])OC[C@H]3O[C@@H](N4C=NC5=C4N=CN=C5N)[C@H](O)[C@@H]3O)[C@@H](O)[C@H]2O)C=CC1
- L-anticapsin (MNXM145814; chebi:84310), C9H13NO4, charge 0, SMILES [NH3+][C@@H](C[C@@H]1CCC(=O)[C@@H]2O[C@H]12)C(=O)[O-]
- H(+) (MNXM1; mnx:PROTON), H, charge 1, SMILES [H+]
- L-dihydroanticapsin (MNXM146287; chebi:84358), C9H15NO4, charge 0, SMILES [NH3+][C@@H](C[C@@H]1CC[C@@H](O)[C@@H]2O[C@H]12)C(=O)[O-]
- NAD(+) (MNXM8; chebi:57540), C21H26N7O14P2, charge -1, SMILES NC(=O)C1=CC=C[N+]([C@@H]2O[C@H](COP(=O)([O-])OP(=O)([O-])OC[C@H]3O[C@@H](N4C=NC5=C4N=CN=C5N)[C@H](O)[C@@H]3O)[C@@H](O)[C@H]2O)=C1

The same reaction in each source database:
- KEGG: L-Dihydroanticapsin + NAD+ <=> L-Anticapsin + NADH + H+
- MetaCyc: L-dihydroanticapsin + NAD+ => L-anticapsin + NADH + H+
- Rhea: L-dihydroanticapsin + NAD(+) = L-anticapsin + NADH + H(+)
- ModelSEED: NAD + (2S)-2-amino-3-[(1R,2S,5R,6S)-5-hydroxy-7-oxabicyclo[4.1.0]heptan-2-yl]propanoate = NADH + H+ + 3-[(1R,2S,6R)-5-oxo-7-oxabicyclo[4.1.0]hept-2-yl]-L-alanine

Names: L-dihydroanticapsin:NAD+ oxidoreductase; dihydroanticapsin 7-dehydrogenase
EC numbers: 1.1.1.385 (dihydroanticapsin 7-dehydrogenase)
Source identifiers: KEGG R10917, MetaCyc RXN-16285, Rhea 44628, ModelSEED rxn41949
MetaNetX MNXR114228
